Organism: Thermotoga neapolitana (strain ATCC 49049 / DSM 4359 / NBRC 107923 / NS-E)

Member: Elongation factor P, gene efp (CTN_0953), UniProt B9K846
  Location: Cytoplasm
  Function: Involved in peptide bond synthesis. Stimulates efficient translation and peptide-bond synthesis on native or reconstituted 70S ribosomes in vitro. Probably functions indirectly by altering the affinity of the ribosome for aminoacyl-tRNA, thus increasing their reactivity as acceptors for peptidyl transferase.
  Evidence for the pathway: by sequence model

Pathway: polypeptide chain elongation (protein biosynthesis) in Thermotoga neapolitana (strain ATCC 49049 / DSM 4359 / NBRC 107923 / NS-E).
